vipr2 (ZFIN:ZDB-GENE-010406-4)
Organism: Danio rerio
Type: Gene Ontology causal activity model

Annotated activities:
- vipr2 acts causally upstream of or within adenylate cyclase-modulating G protein-coupled receptor signaling pathway [direct assay: PMID 18757498]